Slco6b1 (MGI:MGI:1915104)
Organism: Mus musculus
Type: Gene Ontology causal activity model

Annotated activities:
- Slco6b1 acts causally upstream of or within transmembrane transport [sequence orthology: GO_REF:0000008]
- Slco6b1 has transmembrane transporter activity [sequence orthology: GO_REF:0000008]
Other statements:
- Slco6b1 (located in plasma membrane) [sequence orthology: GO_REF:0000008]